EC 3.4.23.B3: equine infectious anemia virus proteinase (BRENDA) (part 1 of 2)
Reaction: Processing at the authentic HIV-1 PR recognition site and release of the mature p17 matrix and the p24 capsid protein, as a result of the cleavage of the -SQNY-/-PIVQ- cleavage site.
Class: Hydrolases > Acting on peptide bonds (peptidases) > Aspartic endopeptidases
Synonyms: EIAV PR, EIAV proteinase, EIAV retropepsin, EIAV-PR, equine infectious anemia virus retropepsin, More

Protein:
- equine infectious anemia virus [Powell 1996, Kervinen 1998, Gustchina 1996, Powell 1998, Rushlow 1992, Tozser 1993, Eizert 2008]
- EIAV, a lenti-retrovirus, derived from horse, Equus caballus; equine infectious anemia virus [Tozser 2004]
- pol (P03371) (isolate Wyoming); equine infectious anemia virus [Stephens 1986, Rushlow 1986]
- pol (P32542); equine infectious anemia virus [Boross 1999]
- pol (P32542) (EIAV, a lenti-retrovirus); equine infectious anemia virus [Bagossi 2005]

Reaction and mechanism:
- Processing at the authentic HIV-1 PR recognition site and release of the mature p17 matrix and the p24 capsid protein, as a result of the cleavage of the -SQNY-/-PIVQ- cleavage site. (structure-based molecular modeling of reaction mechanism and substrate binding); equine infectious anemia virus [Bagossi 2005]
- Processing at the authentic HIV-1 PR recognition site and release of the mature p17 matrix and the p24 capsid protein, as a result of the cleavage of the -SQNY-/-PIVQ- cleavage site. (substrate binding sites and mechanism, characterization by type 1 substrates, overview); equine infectious anemia virus [Tozser 2004]

Natural substrates and products:
- the enzyme is essential for processing gag and gal-pol polyproteins in order to generate new infectious viral particles; equine infectious anemia virus [Powell 1998]
- the enzyme processes viral polyproteins into functional molecules during replication and it also cleaves viral nucleocapsid protein during infection; equine infectious anemia virus [Gustchina 1996]
- the retropepsin is expressed as part of the Gag-Pol polyprotein precursor, the enzyme cleaves the precursor into functional proteins during or after assembly and budding of the virions, thereby releasing itself; equine infectious anemia virus [Tozser 2004]
- EIAV Gag-Pol polypetide + H2O -> ? (several cleavage sites); equine infectious anemia virus [Tozser 2004]
- EIAV nucleocapsid protein + H2O -> ? (processing in the early phase of virus replication); equine infectious anemia virus [Tozser 2004]

Substrates and products:
- P2 position preference with peptide substrate Val-Ser-Gln-Xaa-Tyr-Pro-Ile-Val-Gln, comparison to other retroviruses, overview; equine infectious anemia virus [Bagossi 2005]
- an oligopeptide substrate representing the cleavage site between the matrix and capsid proteins of HIV-1 is highly active, while its P1'-pipecolic acid-substituted derivative is a specific inhibitor; equine infectious anemia virus [Tozser 2004]
- the enzyme does not favor P2' Glu in either the matrix protein/capsid protein; equine infectious anemia virus [Boross 1999]
- AAQTCYNCGK + H2O -> AAQTC + YNCGK; equine infectious anemia virus [Tozser 1993]
- AKLVLAQLSK + H2O -> AKLVL + AQLSK; equine infectious anemia virus [Tozser 1993]
- APKVCFKCKQ + H2O -> APKVC + FKCKQ; equine infectious anemia virus [Tozser 1993]
- EIAV Gag-Pol polypeptide + H2O -> ? (several cleavage sites); equine infectious anemia virus [Tozser 2004]
- EIAV nucleocapsid protein + H2O -> ?; equine infectious anemia virus [Tozser 2004]
- Gln-Lys-2-aminohexanoic acid-2-aminohexanoic acid-Leu-p-nitrophenylalanine-Ala-Lys-Ala-Leu + H2O -> Gln-Lys-2-aminohexanoic acid-2-aminohexanoic acid-Leu + p-nitrophenylalanine-Ala-Lys-Ala-Leu; equine infectious anemia virus [Powell 1996]
- GQFVGVTYNL + H2O -> GQFVG + VTYNL; equine infectious anemia virus [Tozser 1993]
- HIV-1 Gag-Pol polypeptide + H2O -> ? (low activity); equine infectious anemia virus [Tozser 2004]
- KEEIMLAYQG + H2O -> KEEIM + LAYQG; equine infectious anemia virus [Tozser 1993]
- KMVKCFNCGK + H2O -> KMVKCF + NCGK; equine infectious anemia virus [Tozser 1993]
- KPIKCWNCGK + H2O -> KPIKCW + NCGK; equine infectious anemia virus [Tozser 1993]
- LAKALQTGLA + H2O -> LAKAL + QTGLA; equine infectious anemia virus [Tozser 1993]
- Lys-Ala-Arg-Ile-2-aminohexanoic acid-p-nitrophenylalanine-Glu-Ala-2-aminohexanoic acid-NH2 + H2O -> Lys-Ala-Arg-Ile-2-aminohexanoic acid + p-nitrophenylalanine-Glu-Ala-2-aminohexanoic acid-NH2; equine infectious anemia virus [Powell 1996]
- Lys-Ala-Arg-Leu-2-aminohexanoic acid-p-nitrophenylalanine-Glu-Ala-2-aminohexanoic acid-NH2 + H2O -> Lys-Ala-Arg-Leu-2-aminohexanoic acid + p-nitrophenylalanine-Glu-Ala-2-aminohexanoic acid-NH2; equine infectious anemia virus [Powell 1996]
- Lys-Ala-Arg-Val-2-aminohexanoic acid-p-nitrophenylalanine-Asn-Ala-2-aminohexanoic acid-NH2 + H2O -> Lys-Ala-Arg-Val-2-aminohexanoic acid + p-nitrophenylalanine-Asn-Ala-2-aminohexanoic acid-NH2; equine infectious anemia virus [Powell 1996]
- Lys-Ala-Arg-Val-2-aminohexanoic acid-p-nitrophenylalanine-Gln-Ala-2-aminohexanoic acid-NH2 + H2O -> Lys-Ala-Arg-Val-2-aminohexanoic acid + p-nitrophenylalanine-Gln-Ala-2-aminohexanoic acid-NH2; equine infectious anemia virus [Powell 1996]
- Lys-Ala-Arg-Val-2-aminohexanoic acid-p-nitrophenylalanine-Glu-Ala-2-aminohexanoic acid-Gly-NH2 + H2O -> Lys-Ala-Arg-Val-2-aminohexanoic acid + p-nitrophenylalanine-Glu-Ala-2-aminohexanoic acid-Gly-NH2; equine infectious anemia virus [Powell 1996]
- Lys-Ala-Arg-Val-2-aminohexanoic acid-p-nitrophenylalanine-Thr-Ala-2-aminohexanoic acid-NH2 + H2O -> Lys-Ala-Arg-Val-2-aminohexanoic acid + p-nitrophenylalanine-Thr-Ala-2-aminohexanoic acid-NH2; equine infectious anemia virus [Powell 1996]
- Lys-Ala-Arg-Val-Asn-p-nitrophenylalanine-Glu-Ala-Gly-NH2 + H2O -> Lys-Ala-Arg-Val-Asn + p-nitrophenylalanine-Glu-Ala-Gly-NH2; equine infectious anemia virus [Powell 1996]
- Lys-Ala-Arg-Val-L-2-naphthylalanine-p-nitrophenylalanine-Glu-Ala-Gly-NH2 + H2O -> Lys-Ala-Arg-Val-L-2-naphthylalanine + p-nitrophenylalanine-Glu-Ala-Gly-NH2; equine infectious anemia virus [Powell 1996]
- Lys-Ala-Arg-Val-Leu-p-nitrophenylalanine-Glu-Ala-2-aminohexanoic acid-Gly-NH2 + H2O -> Lys-Ala-Arg-Val-Leu + p-nitrophenylalanine-Glu-Ala-2-aminohexanoic acid-Gly-NH2; equine infectious anemia virus [Powell 1996]
- Lys-Ala-Arg-Val-Phe-p-nitrophenylalanine-Glu-Ala-2-aminohexanoic acid-Gly-NH2 + H2O -> Lys-Ala-Arg-Val-Phe + p-nitrophenylalanine-Glu-Ala-2-aminohexanoic acid-Gly-NH2; equine infectious anemia virus [Powell 1996]
- Lys-Ala-Arg-Val-Phe-p-nitrophenylalanine-Glu-Ala-Gly-NH2 + H2O -> Lys-Ala-Arg-Val-Phe + p-nitrophenylalanine-Glu-Ala-Gly-NH2; equine infectious anemia virus [Powell 1996]
- Lys-Ala-Arg-Val-Trp-p-nitrophenylalanine-Glu-Ala-Gly-NH2 + H2O -> Lys-Ala-Arg-Val-Trp + p-nitrophenylalanine-Glu-Ala-Gly-NH2; equine infectious anemia virus [Powell 1996]
- Lys-Ala-Arg-Val-Tyr-p-nitrophenylalanine-Glu-Ala-Gly-NH2 + H2O -> Lys-Ala-Arg-Val-Tyr + p-nitrophenylalanine-Glu-Ala-Gly-NH2; equine infectious anemia virus [Powell 1996]
- Pro-Ser-Glu-Glu-Tyr-Pro-Ile-2-aminohexanoic acid-Ile-Asn + H2O -> Pro-Ser-Glu-Glu-Tyr + Pro-Ile-2-aminohexanoic acid-Ile-Asn; equine infectious anemia virus [Powell 1996]
- PSEEYPIMID + H2O -> PSEEY + PIMID; equine infectious anemia virus [Tozser 1993]
- QKMMLLAKAL + H2O -> QKMML + LAKAL; equine infectious anemia virus [Tozser 1993]
- QKQTFPIQQK + H2O -> QKQTF + PIQQK; equine infectious anemia virus [Tozser 1993]
- SQNYPIVQ + H2O -> SQNY + PIVQ; equine infectious anemia virus [Tozser 1993]
- STGVFWVENI + H2O -> STGVF + WVENI; equine infectious anemia virus [Tozser 1993]
- Val-Ser-Gln-Ala-Tyr-Pro-Ile-Val-Gln + H2O -> Val-Ser-Gln-Ala-Tyr + Pro-Ile-Val-Gln (good substrate); equine infectious anemia virus [Bagossi 2005]
- Val-Ser-Gln-Asn-Tyr-Pro-Ile-Val-Gln + H2O -> Val-Ser-Gln-Asn-Tyr + Pro-Ile-Val-Gln; equine infectious anemia virus [Bagossi 2005]
- Val-Ser-Gln-Asn-Tyr-Pro-Ile-Val-Gln + H2O -> Val-Ser-Gln-Asn-Tyr + Pro-Ile-Val-Gln (commercial substrate); equine infectious anemia virus [Tozser 2004]
- Val-Ser-Gln-Cys-Tyr-Pro-Ile-Val-Gln + H2O -> Val-Ser-Gln-Cys-Tyr + Pro-Ile-Val-Gln (best peptide substrate); equine infectious anemia virus [Bagossi 2005]
- Val-Ser-Gln-Gly-Tyr-Pro-Ile-Val-Gln + H2O -> Val-Ser-Gln-Gly-Tyr + Pro-Ile-Val-Gln (low activity); equine infectious anemia virus [Bagossi 2005]
- Val-Ser-Gln-Ile-Tyr-Pro-Ile-Val-Gln + H2O -> Val-Ser-Gln-Ile-Tyr + Pro-Ile-Val-Gln; equine infectious anemia virus [Bagossi 2005]
- Val-Ser-Gln-Leu-Tyr-Pro-Ile-Val-Gln + H2O -> Val-Ser-Gln-Leu-Tyr + Pro-Ile-Val-Gln; equine infectious anemia virus [Bagossi 2005]
- Val-Ser-Gln-Phe-Tyr-Pro-Ile-Val-Gln + H2O -> Val-Ser-Gln-Phe-Tyr + Pro-Ile-Val-Gln (low activity); equine infectious anemia virus [Bagossi 2005]
- Val-Ser-Gln-Thr-Tyr-Pro-Ile-Val-Gln + H2O -> Val-Ser-Gln-Thr-Tyr + Pro-Ile-Val-Gln; equine infectious anemia virus [Bagossi 2005]
- Val-Ser-Gln-Val-Tyr-Pro-Ile-Val-Gln + H2O -> Val-Ser-Gln-Val-Tyr + Pro-Ile-Val-Gln; equine infectious anemia virus [Bagossi 2005]
- VFQNYPIVQ + H2O -> VFQNY + PIVQ (at P4 position the hydrophobic residues Val, Leu, Phe and Pro are preferred); equine infectious anemia virus [Eizert 2008]
- VLQNYPIVQ + H2O -> VLQNY + PIVQ (at P4 position the hydrophobic residues Val, Leu, Phe and Pro are preferred); equine infectious anemia virus [Eizert 2008]
- VPQNYPIVQ + H2O -> VPQNY + PIVQ (at P4 position the hydrophobic residues Val, Leu, Phe and Pro are preferred); equine infectious anemia virus [Eizert 2008]
- VSANYPIVQ + H2O -> VSANY + PIVQ (Gln is preferred at position P3. The second-best residue at P3 position is Phe. Gly and Ala are also tolerated); equine infectious anemia virus [Eizert 2008]
- VSFNYPIVQ + H2O -> VSFNY + PIVQ (Gln is preferred at position P3. The second-best residue at P3 position is Phe. Gly and Ala are also tolerated); equine infectious anemia virus [Eizert 2008]
- VSGNYPIVQ + H2O -> VSGNY + PIVQ (Gln is preferred at position P3. The second-best residue at P3 position is Phe. Gly and Ala are also tolerated); equine infectious anemia virus [Eizert 2008]
- VSQNAPIVQ + H2O -> VSQNA + PIVQ (Phe, Tyr, Leu or Met, Ala are preferred at position P1 in order of decreasing efficiency); equine infectious anemia virus [Eizert 2008]
- VSQNFPIVQ + H2O -> VSQNF + PIVQ (Phe, Tyr, Leu or Met, Ala are preferred at position P1 in order of decreasing efficiency); equine infectious anemia virus [Eizert 2008]
- VSQNLPIVQ + H2O -> VSQNL + PIVQ (Phe, Tyr, Leu or Met, Ala are preferred at position P1 in order of decreasing efficiency); equine infectious anemia virus [Eizert 2008]
- VSQNMPIVQ + H2O -> VSQNM + PIVQ (Phe, Tyr, Leu or Met, Ala are preferred at position P1 in order of decreasing efficiency); equine infectious anemia virus [Eizert 2008]
- VSQNYPIV + H2O -> VSQNY + PIV; equine infectious anemia virus [Tozser 1993]
- VSQNYPIVQ + H2O -> VSQNY + PIVQ; equine infectious anemia virus [Tozser 1993]
- VSQNYPIVQ + H2O -> VSQNY + PIVQ (Gln is preferred at position P3. The second-best residue at P3 position is Phe. Gly and Ala are also tolerated); equine infectious anemia virus [Eizert 2008]
- VSQNYPIVQ + H2O -> VSQNY + PIVQ (Phe, Tyr, Leu or Met, Ala are preferred at position P1 in order of decreasing efficiency); equine infectious anemia virus [Eizert 2008]
- VVQNYPIVQ + H2O -> VVQNY + PIVQ (at P4 position the hydrophobic residues Val, Leu, Phe and Pro are preferred); equine infectious anemia virus [Eizert 2008]

Metals and ions:
- NaCl (enzyme assay in presence of 2 M NaCl); equine infectious anemia virus [Bagossi 2005]

Inhibitors (-):
- an oligopeptide substrate representing the cleavage site between the matrix and capsid proteins of HIV-1 is highly active, while its P1'-pipecolic acid-substituted derivative is a specific inhibitor; equine infectious anemia virus [Tozser 2004]
- ABT-538; equine infectious anemia virus [Powell 1996]
- DMP-323; equine infectious anemia virus [Powell 1996]
- HBY-793; equine infectious anemia virus [Powell 1996, Gustchina 1996, Powell 1998]
- LP-130; equine infectious anemia virus [Kervinen 1998]
- LP-149; equine infectious anemia virus [Powell 1996]
- Ro32-2175; equine infectious anemia virus [Powell 1996]

Ki:
- 0.000002 mM for LP-130; equine infectious anemia virus [Kervinen 1998]

KM:
- 0.007 mM for Lys-Ala-Arg-Val-Asn-p-nitrophenylalanine-Glu-Ala-Gly-NH2 (pH 4.7, 25°C, wild-type enzyme); equine infectious anemia virus [Powell 1996]
- 0.01 mM for Gln-Lys-2-aminohexanoic acid-2-aminohexanoic acid-Leu-p-nitrophenylalanine-Ala-Lys-Ala-Leu (pH 4.7, wild-type enzyme); equine infectious anemia virus [Powell 1996]
- 0.01 mM for Lys-Ala-Arg-Leu-2-aminohexanoic acid-p-nitrophenylalanine-Glu-Ala-2-aminohexanoic acid-NH2 (pH 4.7, 25°C, wild-type enzyme); equine infectious anemia virus [Powell 1996]
- 0.01 mM for Lys-Ala-Arg-Val-2-aminohexanoic acid-p-nitrophenylalanine-Asn-Ala-2-aminohexanoic acid-NH2 (pH 4.7, 25°C, mutant enzyme I54G); equine infectious anemia virus [Powell 1996]
- 0.01 mM for Lys-Ala-Arg-Val-2-aminohexanoic acid-p-nitrophenylalanine-Asn-Ala-2-aminohexanoic acid-NH2 (pH 4.7, 25°C, wild-type enzyme); equine infectious anemia virus [Powell 1996]
- 0.02 mM for AKLVLAQLSK (pH 5.6, 37°C); equine infectious anemia virus [Tozser 1993]
- 0.02 mM for KPIKCWNCGK (pH 5.6, 37°C); equine infectious anemia virus [Tozser 1993]
- 0.02 mM for Lys-Ala-Arg-Ile-2-aminohexanoic acid-p-nitrophenylalanine-Glu-Ala-2-aminohexanoic acid-NH2 (pH 4.7, 25°C, mutant enzyme T30D); equine infectious anemia virus [Powell 1996]
- 0.02 mM for Lys-Ala-Arg-Val-2-aminohexanoic acid-p-nitrophenylalanine-Glu-Ala-2-aminohexanoic acid-Gly-NH2 (pH 4.7, 25°C, wild-type enzyme and mutant enzyme I54G); equine infectious anemia virus [Powell 1996]
- 0.025 mM for Lys-Ala-Arg-Val-Leu-p-nitrophenylalanine-Glu-Ala-2-aminohexanoic acid-Gly-NH2 (pH 4.7, 25°C, wild-type enzyme); equine infectious anemia virus [Powell 1996]
- 0.03 mM for Lys-Ala-Arg-Val-2-aminohexanoic acid-p-nitrophenylalanine-Asn-Ala-2-aminohexanoic acid-NH2 (pH 4.7, 25°C, mutant enzyme T30D); equine infectious anemia virus [Powell 1996]
- 0.035 mM for Lys-Ala-Arg-Val-Nal-p-nitrophenylalanine-Glu-Ala-Gly-NH2 (pH 4.7, 25°C, wild-type enzyme); equine infectious anemia virus [Powell 1996]
- 0.035 mM for Lys-Ala-Arg-Val-Phe-p-nitrophenylalanine-Glu-Ala-2-aminohexanoic acid-Gly-NH2 (pH 4.7, 25°C, wild-type enzyme); equine infectious anemia virus [Powell 1996]
- 0.04 mM for Lys-Ala-Arg-Ile-2-aminohexanoic acid-p-nitrophenylalanine-Glu-Ala-2-aminohexanoic acid-NH2 (pH 4.7, 25°C, wild-type enzyme); equine infectious anemia virus [Powell 1996]
- 0.04 mM for Lys-Ala-Arg-Val-2-aminohexanoic acid-p-nitrophenylalanine-Thr-Ala-2-aminohexanoic acid-NH2 (pH 4.7, 25°C, mutant enzyme T30D); equine infectious anemia virus [Powell 1996]
- 0.04 mM for Lys-Ala-Arg-Val-2-aminohexanoic acid-p-nitrophenylalanine-Thr-Ala-2-aminohexanoic acid-NH2 (pH 4.7, 25°C, wild-type enzyme); equine infectious anemia virus [Powell 1996]
- 0.04 mM for VSQNYPIV (pH 5.6, 37°C); equine infectious anemia virus [Tozser 1993]
- 0.045 mM for Lys-Ala-Arg-Val-Nal-p-nitrophenylalanine-Glu-Ala-Gly-NH2 (pH 4.7, 25°C, mutant enzyme I54G); equine infectious anemia virus [Powell 1996]
- 0.05 mM for Lys-Ala-Arg-Val-Leu-p-nitrophenylalanine-Glu-Ala-2-aminohexanoic acid-Gly-NH2 (pH 4.7, 25°C, mutant enzyme T30D); equine infectious anemia virus [Powell 1996]
- 0.05 mM for Lys-Ala-Arg-Val-Trp-p-nitrophenylalanine-Glu-Ala-Gly-NH2 (pH 4.7, 25°C, wild-type enzyme); equine infectious anemia virus [Powell 1996]
- 0.06 mM for Lys-Ala-Arg-Leu-2-aminohexanoic acid-p-nitrophenylalanine-Glu-Ala-2-aminohexanoic acid-NH2 (pH 4.7, 25°C, mutant enzyme T30D); equine infectious anemia virus [Powell 1996]
- 0.06 mM for Lys-Ala-Arg-Val-Tyr-p-nitrophenylalanine-Glu-Ala-Gly-NH2 (pH 4.7, 25°C, wild-type enzyme); equine infectious anemia virus [Powell 1996]
- 0.07 mM for Lys-Ala-Arg-Val-2-aminohexanoic acid-p-nitrophenylalanine-Glu-Ala-2-aminohexanoic acid-Gly-NH2 (pH 4.7, 25°C, mutant enzyme T30D); equine infectious anemia virus [Powell 1996]
- 0.07 mM for Lys-Ala-Arg-Val-Phe-p-nitrophenylalanine-Glu-Ala-2-aminohexanoic acid-Gly-NH2 (pH 4.7, 25°C, mutant enzyme T30D); equine infectious anemia virus [Powell 1996]
- 0.075 mM for Lys-Ala-Arg-Ile-2-aminohexanoic acid-p-nitrophenylalanine-Glu-Ala-2-aminohexanoic acid-NH2 (pH 4.7, 25°C, mutant enzyme I54G); equine infectious anemia virus [Powell 1996]
- 0.075 mM for Lys-Ala-Arg-Val-Phe-p-nitrophenylalanine-Glu-Ala-Gly-NH2 (pH 4.7, 25°C, wild-type enzyme); equine infectious anemia virus [Powell 1996]
- 0.08 mM for PSEEYPIMID (pH 5.6, 37°C); equine infectious anemia virus [Tozser 1993]
- 0.1 mM for Lys-Ala-Arg-Val-2-aminohexanoic acid-p-nitrophenylalanine-Gln-Ala-2-aminohexanoic acid-NH2 (pH 4.7, 25°C, wild-type enzyme); equine infectious anemia virus [Powell 1996]
- 0.1 mM for Pro-Ser-Glu-Glu-Tyr-Pro-Ile-2-aminohexanoic acid-Ile-Asn (pH 4.7, wild-type enzyme and mutant enzyme T30D); equine infectious anemia virus [Powell 1996]
- 0.105 mM for Lys-Ala-Arg-Leu-2-aminohexanoic acid-p-nitrophenylalanine-Glu-Ala-2-aminohexanoic acid-NH2 (pH 4.7, 25°C, mutant enzyme I54G); equine infectious anemia virus [Powell 1996]
- 0.165 mM for Lys-Ala-Arg-Val-Tyr-p-nitrophenylalanine-Glu-Ala-Gly-NH2 (pH 4.7, 25°C, mutant enzyme I54G); equine infectious anemia virus [Powell 1996]
- 0.205 mM for Lys-Ala-Arg-Val-Phe-p-nitrophenylalanine-Glu-Ala-Gly-NH2 (pH 4.7, 25°C, mutant enzyme I54G); equine infectious anemia virus [Powell 1996]
- 0.21 mM for Lys-Ala-Arg-Val-2-aminohexanoic acid-p-nitrophenylalanine-Thr-Ala-2-aminohexanoic acid-NH2 (pH 4.7, 25°C, mutant enzyme I54G); equine infectious anemia virus [Powell 1996]
- 0.27 mM for QKQTFPIQQK (pH 5.6, 37°C); equine infectious anemia virus [Tozser 1993]
- 0.31 mM for VSQNYPIVQ (pH 5.6, 37°C); equine infectious anemia virus [Tozser 1993]
- 0.35 mM for AAQTCYNCGK (pH 5.6, 37°C); equine infectious anemia virus [Tozser 1993]
- 0.47 mM for KMVKCFNCGK (pH 5.6, 37°C); equine infectious anemia virus [Tozser 1993]
- 0.55 mM for Lys-Ala-Arg-Val-Trp-p-nitrophenylalanine-Glu-Ala-Gly-NH2 (pH 4.7, 25°C, mutant enzyme I54G); equine infectious anemia virus [Powell 1996]
- 0.6 mM for APKVCFKCKQ (pH 5.6, 37°C); equine infectious anemia virus [Tozser 1993]
- 2.2 mM for SQNYPIVQ (pH 5.6, 37°C); equine infectious anemia virus [Tozser 1993]

kcat:
- 0.02 s-1 for KPIKCWNCGK (pH 5.6, 37°C); equine infectious anemia virus [Tozser 1993]
- 0.1 s-1 for Lys-Ala-Arg-Val-Asn-p-nitrophenylalanine-Glu-Ala-Gly-NH2 (pH 4.7, 25°C, wild-type enzyme); equine infectious anemia virus [Powell 1996]
- 0.2 s-1 for AAQTCYNCGK (pH 5.6, 37°C); equine infectious anemia virus [Tozser 1993]
- 0.2 s-1 for APKVCFKCKQ (pH 5.6, 37°C); equine infectious anemia virus [Tozser 1993]
- 0.2 s-1 for Lys-Ala-Arg-Val-2-aminohexanoic acid-p-nitrophenylalanine-Asn-Ala-2-aminohexanoic acid-NH2 (pH 4.7, 25°C, mutant enzyme I54G); equine infectious anemia virus [Powell 1996]
- 0.3 s-1 for Lys-Ala-Arg-Val-Tyr-p-nitrophenylalanine-Glu-Ala-Gly-NH2 (pH 4.7, 25°C, mutant enzyme I54G); equine infectious anemia virus [Powell 1996]
- 0.4 s-1 for AKLVLAQLSK (pH 5.6, 37°C); equine infectious anemia virus [Tozser 1993]
- 0.5 s-1 for Lys-Ala-Arg-Val-2-aminohexanoic acid-p-nitrophenylalanine-Asn-Ala-2-aminohexanoic acid-NH2 (pH 4.7, 25°C, wild-type enzyme); equine infectious anemia virus [Powell 1996]
- 0.5 s-1 for Lys-Ala-Arg-Val-Trp-p-nitrophenylalanine-Glu-Ala-Gly-NH2 (pH 4.7, 25°C, mutant enzyme I54G); equine infectious anemia virus [Powell 1996]
- 0.6 s-1 for Pro-Ser-Glu-Glu-Tyr-Pro-Ile-2-aminohexanoic acid-Ile-Asn (pH 4.7, 25°C, mutant enzyme I54G); equine infectious anemia virus [Powell 1996]
- 0.8 s-1 for Lys-Ala-Arg-Val-2-aminohexanoic acid-p-nitrophenylalanine-Glu-Ala-2-aminohexanoic acid-Gly-NH2 (pH 4.7, 25°C, mutant enzyme I54G); equine infectious anemia virus [Powell 1996]
- 0.8 s-1 for Lys-Ala-Arg-Val-Trp-p-nitrophenylalanine-Glu-Ala-Gly-NH2 (pH 4.7, 25°C, wild-type enzyme); equine infectious anemia virus [Powell 1996]
- 0.8 s-1 for Pro-Ser-Glu-Glu-Tyr-Pro-Ile-2-aminohexanoic acid-Ile-Asn (pH 4.7, 25°C, mutant enzyme T30D); equine infectious anemia virus [Powell 1996]
- 1 s-1 for Lys-Ala-Arg-Leu-2-aminohexanoic acid-p-nitrophenylalanine-Glu-Ala-2-aminohexanoic acid-NH2 (pH 4.7, 25°C, mutant enzyme I54G); equine infectious anemia virus [Powell 1996]
- 1 s-1 for Lys-Ala-Arg-Leu-2-aminohexanoic acid-p-nitrophenylalanine-Glu-Ala-2-aminohexanoic acid-NH2 (pH 4.7, 25°C, wild-type enzyme); equine infectious anemia virus [Powell 1996]
- 1 s-1 for Lys-Ala-Arg-Val-Phe-p-nitrophenylalanine-Glu-Ala-Gly-NH2 (pH 4.7, 25°C, mutant enzyme I54G); equine infectious anemia virus [Powell 1996]
- 1.2 s-1 for KMVKCFNCGK (pH 5.6, 37°C); equine infectious anemia virus [Tozser 1993]
- 1.3 s-1 for Lys-Ala-Arg-Val-2-aminohexanoic acid-p-nitrophenylalanine-Glu-Ala-2-aminohexanoic acid-Gly-NH2 (pH 4.7, 25°C, wild-type enzyme); equine infectious anemia virus [Powell 1996]
- 1.3 s-1 for Lys-Ala-Arg-Val-2-aminohexanoic acid-p-nitrophenylalanine-Thr-Ala-2-aminohexanoic acid-NH2 (pH 4.7, 25°C, mutant enzyme I54G); equine infectious anemia virus [Powell 1996]
- 1.3 s-1 for Lys-Ala-Arg-Val-Leu-p-nitrophenylalanine-Glu-Ala-2-aminohexanoic acid-Gly-NH2 (pH 4.7, 25°C, wild-type enzyme); equine infectious anemia virus [Powell 1996]
- 1.3 s-1 for QKMMLLAKAL (pH 5.6, 37°C); equine infectious anemia virus [Tozser 1993]
- 1.4 s-1 for Lys-Ala-Arg-Ile-2-aminohexanoic acid-p-nitrophenylalanine-Glu-Ala-2-aminohexanoic acid-NH2 (pH 4.7, 25°C, mutant enzyme I54G); equine infectious anemia virus [Powell 1996]
- 1.5 s-1 for Lys-Ala-Arg-Val-2-aminohexanoic acid-p-nitrophenylalanine-Asn-Ala-2-aminohexanoic acid-NH2 (pH 4.7, 25°C, mutant enzyme T30D); equine infectious anemia virus [Powell 1996]
- 1.5 s-1 for Lys-Ala-Arg-Val-Nal-p-nitrophenylalanine-Glu-Ala-Gly-NH2 (pH 4.7, 25°C, mutant enzyme I54G); equine infectious anemia virus [Powell 1996]
- 1.6 s-1 for Lys-Ala-Arg-Val-Nal-p-nitrophenylalanine-Glu-Ala-Gly-NH2 (pH 4.7, 25°C, wild-type enzyme); equine infectious anemia virus [Powell 1996]
- 1.7 s-1 for Pro-Ser-Glu-Glu-Tyr-Pro-Ile-2-aminohexanoic acid-Ile-Asn (pH 4.7, 25°C, wild-type enzyme); equine infectious anemia virus [Powell 1996]
- 1.7 s-1 for SQNYPIVQ (pH 5.6, 37°C); equine infectious anemia virus [Tozser 1993]
- 1.9 s-1 for Gln-Lys-2-aminohexanoic acid-2-aminohexanoic acid-Leu-p-nitrophenylalanine-Ala-Lys-Ala-Leu (pH 4.7, 25°C, wild-type enzyme); equine infectious anemia virus [Powell 1996]
- 1.9 s-1 for Lys-Ala-Arg-Val-Phe-p-nitrophenylalanine-Glu-Ala-Gly-NH2 (pH 4.7, 25°C, wild-type enzyme); equine infectious anemia virus [Powell 1996]
- 10.4 s-1 for QKQTFPIQQK (pH 5.6, 37°C); equine infectious anemia virus [Tozser 1993]
- 12.5 s-1 for Lys-Ala-Arg-Val-Leu-p-nitrophenylalanine-Glu-Ala-2-aminohexanoic acid-Gly-NH2 (pH 4.7, 25°C, wild-type enzyme); equine infectious anemia virus [Powell 1996]
- 12.5 s-1 for Lys-Ala-Arg-Val-Phe-p-nitrophenylalanine-Glu-Ala-2-aminohexanoic acid-Gly-NH2 (pH 4.7, 25°C, wild-type enzyme); equine infectious anemia virus [Powell 1996]
- 2.2 s-1 for Lys-Ala-Arg-Val-Phe-p-nitrophenylalanine-Glu-Ala-2-aminohexanoic acid-Gly-NH2 (pH 4.7, 25°C, wild-type enzyme); equine infectious anemia virus [Powell 1996]
- 2.5 s-1 for KEEIMLAYQG (pH 5.6, 37°C); equine infectious anemia virus [Tozser 1993]
- 2.5 s-1 for Lys-Ala-Arg-Val-2-aminohexanoic acid-p-nitrophenylalanine-Thr-Ala-2-aminohexanoic acid-NH2 (pH 4.7, 25°C, wild-type enzyme); equine infectious anemia virus [Powell 1996]
- 2.6 s-1 for Lys-Ala-Arg-Val-2-aminohexanoic acid-p-nitrophenylalanine-Gln-Ala-2-aminohexanoic acid-NH2 (pH 4.7, 25°C, wild-type enzyme); equine infectious anemia virus [Powell 1996]
- 3 s-1 for Gln-Lys-2-aminohexanoic acid-2-aminohexanoic acid-Leu-p-nitrophenylalanine-Ala-Lys-Ala-Leu (pH 4.7, 25°C, mutant enzyme T30D); equine infectious anemia virus [Powell 1996]
- 3.1 s-1 for Lys-Ala-Arg-Ile-2-aminohexanoic acid-p-nitrophenylalanine-Glu-Ala-2-aminohexanoic acid-NH2 (pH 4.7, 25°C, wild-type enzyme); equine infectious anemia virus [Powell 1996]
- 3.7 s-1 for VSQNYPIVQ (pH 5.6, 37°C); equine infectious anemia virus [Tozser 1993]
- 4.2 s-1 for Lys-Ala-Arg-Val-2-aminohexanoic acid-p-nitrophenylalanine-Thr-Ala-2-aminohexanoic acid-NH2 (pH 4.7, 25°C, mutant enzyme T30D); equine infectious anemia virus [Powell 1996]
- 4.2 s-1 for Lys-Ala-Arg-Val-Phe-p-nitrophenylalanine-Glu-Ala-Gly-NH2 (pH 4.7, 25°C, wild-type enzyme); equine infectious anemia virus [Powell 1996]
- 6.1 s-1 for PSEEYPIMID (pH 5.6, 37°C); equine infectious anemia virus [Tozser 1993]
- 6.3 s-1 for Lys-Ala-Arg-Leu-2-aminohexanoic acid-p-nitrophenylalanine-Glu-Ala-2-aminohexanoic acid-NH2 (pH 4.7, 25°C, mutant enzyme T30D); equine infectious anemia virus [Powell 1996]
- 7.2 s-1 for Lys-Ala-Arg-Ile-2-aminohexanoic acid-p-nitrophenylalanine-Glu-Ala-2-aminohexanoic acid-NH2 (pH 4.7, 25°C, mutant enzyme T30D); equine infectious anemia virus [Powell 1996]
- 8.2 s-1 for Lys-Ala-Arg-Val-2-aminohexanoic acid-p-nitrophenylalanine-Glu-Ala-2-aminohexanoic acid-Gly-NH2 (pH 4.7, 25°C, wild-type enzyme); equine infectious anemia virus [Powell 1996]

Localisation:
- viral capsid; equine infectious anemia virus [Tozser 2004]

Post-translational modification:
- proteolytic modification (the retropepsin is expressed as part of the Gag-Pol polyprotein precursor, the enzyme cleaves the precursor into functional proteins during or after assembly and budding of the virions, thereby releasing itself); equine infectious anemia virus [Tozser 2004]

Variants:
- I54G (mutant enzyme is only marginally different from wild-type enzyme in its susceptibility to most of the inhibitors of the HIV-1/HIV-2 proteinases. LP-149 shows a ninefold reduction in potency against the mutant enzyme. Pro-Ser-Glu-Glu-Tyr-Pro-Ile-2-aminohexanoic acid-Ile-Asn is cleaved less efficiently than by the wild-type enzyme. The ability to hydrolyze Gln-Lys-2-aminohexanoic acid-2-aminohexanoic acid-Leu-p-nitrophenylalanine-Ala-Lys-Ala-Leu is lowered by at least 100fold compared to wild-type enzyme); equine infectious anemia virus [Powell 1996]
- I54G (the ability of the mutant enzyme to cleave the pseudosymmetrical peptide substrate Ac-Tyr-Arg-Ala-Arg-Val-Phe-4-nitrophenylalanyl-Val-Arg-Ala-Ala-Lys is more than an order of magnitude lower than that of the wild-type enzyme); equine infectious anemia virus [Powell 1998]
- I54G/Y48H (specificity constant is only 3fold lower than that measured for the single mutant I54G enzyme, towards the long, pseudosymmetrical peptide substrate Ac-Tyr-Arg-Ala-Arg-Val-Phe-4-nitrophenylalanyl-Val-Arg-Ala-Ala-Lys. The potency of the shorter HBY-793 inhibitor is reduced by 60fold compared to the Ki values measured against the wild-type or the I54G mutant enzyme); equine infectious anemia virus [Powell 1998]
- T30D (mutant enzyme is only marginally different from wild-type enzyme in its susceptibility to most of the inhibitors of the HIV-1/HIV-2 proteinases, except that HBY-793 has a potency that is reduced by ten-fold); equine infectious anemia virus [Powell 1996]

Subunits:
- structure molecular modeling, S2 subsite sequence comparison; equine infectious anemia virus [Bagossi 2005]
- x * 12000, SDS-PAGE; equine infectious anemia virus [Powell 1996]
- dimer (2 * 10000-12000, SDS-PAGE, 2 * 11431, sequence calculation and mass spectrometry); equine infectious anemia virus [Tozser 2004]
- dimer (the molecule is a dimer in which the monomers are related by a crystallographic twofold axis); equine infectious anemia virus [Gustchina 1996]

Molecular weight:
- 11431 Da (2 * 10000-12000, SDS-PAGE, 2 * 11431, sequence calculation and mass spectrometry); equine infectious anemia virus [Tozser 2004]
- 12000 Da (x * 12000, SDS-PAGE); equine infectious anemia virus [Powell 1996]

pH optimum:
- 5.6 (assay at); equine infectious anemia virus [Bagossi 2005]

pH range:
- 4-6 (activity range with peptide substrates in presence of NaCl); equine infectious anemia virus [Tozser 2004]

Temperature optimum:
- 37 °C (assay at); equine infectious anemia virus [Bagossi 2005]

Crystal structure:
- complex of the 154G mutant enzyme with the inhibitor HBY-793, hanging-drop vapor diffusion method; equine infectious anemia virus [Gustchina 1996]
- crystal structure analysis, structure-sequence comparison, molecular modeling, comparison to other retroviruses, overview; equine infectious anemia virus [Bagossi 2005]
- crystal structure determination and analysis; equine infectious anemia virus [Tozser 2004]
- crystal structure of the enzyme in complex with LP-130, hanging-drop vapor diffusion method, crystals grown at room temperature; equine infectious anemia virus [Kervinen 1998]

References:
[Stephens 1986] Stephens, R.M.; Casey, J.W.; Rice, N.R. Equine infectious anemia virus gag and pol genes: relatedness to visna and AIDS virus (1986), Science, 231, 589-594.
[Rushlow 1986] Rushlow, K.; Olsen, K.; Stiegler, G.; Payne, S.L.; Montelaro, R.C. Issel C.J.: Lentivirus genomic organization: the complete nucleotide sequence of the env gene region of equine infectious anemia virus (1986), Virology, 155, 309-321.
[Powell 1996] Powell, D.J.; Bur, D.; Wlodawer, A.; Gustchina, A.; Payne, S.L.; Dunn, B.M.; Kay, J. Expression, characterisation and mutagenesis of the aspartic proteinase from equine infectious anaemia virus (1996), Eur. J. Biochem., 241, 664-674.
[Kervinen 1998] Kervinen, J.; Lubkowski, J.; Zdanov, A.; Bhatt, D.; Dunn, B.M.; Hui, K.Y.; Powell, D.J.; Kay, J.; Wlodawer, A.; Gustchina, A. Toward a universal inhibitor of retroviral proteases: comparative analysis of the interactions of LP-130 complexed with proteases from HIV-1, FIV, and EIAV (1998), Protein Sci., 7, 2314-2323.
[Gustchina 1996] Gustchina, A.; Kervinen, J.; Powell, D.J.; Zdanov, A.; Kay, J.; Wlodawer, A. Structure of equine infectious anemia virus proteinase complexed with an inhibitor (1996), Protein Sci., 5, 1453-1465.
[Boross 1999] Boross, P.; Bagossi, P.; Copeland, T.D.; Oroszlan, S.; Louis, J.M.; Tozser, J. Effect of substrate residues on the P2' preference of retroviral proteinases (1999), Eur. J. Biochem., 264, 921-929.
[Powell 1998] Powell, D.J.; Bur, D.; Wlodawer, A.; Gustchina, A.; Dunn, B.M.; Kay, J. The aspartic proteinase from equine infectious anaemia virus (1998), Adv. Exp. Med. Biol., 436, 41-45.
[Rushlow 1992] Rushlow, K.; Peng, X.X.; Montelaro, R.C.; Shih, D.S. Expression of the protease gene of equine infectious anemia virus in Escherichia coli: Formation of the mature processed enzyme and specific cleavage of the gag precursor (1992), Virology, 188, 396-401.
[Tozser 1993] Tozser, J.; Friedman, D.; Weber, I.T.; Blaha, I.; Oroszlan, S. Studies on the substrate specificity of the proteinase of equine infectious anemia virus using oligopeptide substrates (1993), Biochemistry, 32, 3347-3353.
[Bagossi 2005] Bagossi, P.; Sperka, T.; Feher, A.; Kadas, J.; Zahuczky, G.; Miklossy, G.; Boross, P.; Toezser, J. Amino acid preferences for a critical substrate binding subsite of retroviral proteases in type 1 cleavage sites (2005), J. Virol., 79, 4213-4218.
[Tozser 2004] Tozser, J.; Menendez-Arias, L.; Oroszlan, S. Equine infectious anemia virus retropepsin (2004), Handbook of Proteolytic Enzymes (Barrett, J. ; Rawlings, N. D. ; Woessner, J. F. , eds. ), 1, 160-163.
[Eizert 2008] Eizert, H.; Bander, P.; Bagossi, P.; Sperka, T.; Miklossy, G.; Boross, P.; Weber, I.T.; Toezser, J. Amino acid preferences of retroviral proteases for amino-terminal positions in a type 1 cleavage site (2008), J. Virol., 82, 10111-10117.